Pathway figure: Positional relationships of CDKN3-associated genes in the cell cycle
Paper: Bioinformatics-based screening of key genes for transformation of liver cirrhosis to hepatocellular carcinoma. Chen Hao Jiang, et al. J Transl Med. 2020;18:40. PMC6993496, F6
Candidate Homo sapiens genes, from OCR of the figure and alias matching: SMAD2, SMAD3, SMAD4, MDM2, SKP2, BUB3, BUB1, PCNA, CDC25A, CDK2, CDK7, MYT1, CDH1, CDC6, E2F4, E2F1, DBF4, ORC3, ORC2, ORC4

Caption: Positional relationships of CDKN3-associated genes in the cell cycle. The CDKN3-related genes in the cell cycle pathway are brought into the website related to the KEGG pathway to generate a road map, and the relevant positions of the corresponding genes in the pathway are marked with red circles, most of which are related to the S phase and G2/M phase of the cell cycle
